MirhakkakSchaeuble2021 - a Candida albicans genome-scale metabolic model reconstruction (BioModels MODEL2110210002): genome-scale metabolic model of Candida albicans
A genome-scale metabolic model (GEM) of C. albicans was reconstructed and curated by using phenotypic microarray data and resolving erroneous energy-generating cycles. It comprises 771 genes, 3082 metabolic reactions and 2733 metabolites. In Mirhakkak et al. 2021 (https://doi.org/10.1038/s41396-020-00848-z) the C. albicans GEM was simulated together with bacterial GEMs to assess key determinants of C. albicans gut colonization levels.

The model has 3316 reactions, 2733 metabolites and 770 genes. Metabolites by compartment: cytosol 2733.

Subsystems (reactions, genes):
- Reactions with no subsystem: 3082, 770
- Exchange and demand reactions: 234, 0

Biomass reaction scerbiomasspseudoreaction: 59.276 H2O + 59.276 ATP + 1e-06 NAD(+) + 0.006601 coenzyme A + 1e-06 FAD + 0.046 AMP + 0.3018 L-glutamate + 0.2904 glycine + 0.2862 L-lysine + 0.2975 L-aspartate + 1e-06 glutathione + 0.0447 CMP + 0.02 sulfate + 0.1607 L-arginine + 0.1054 L-glutamine + 0.1854 L-serine + 0.0507 L-methionine + 0.0284 L-tryptophan + 0.1339 L-phenylalanine + 0.102 L-tyrosine + 0.8079 GDP-mannose + 0.0066 L-cysteine + 1e-06 tetrahydrofolate + 0.0599 UMP + 0.2964 L-leucine + 0.4588 L-alanine + 0.0663 L-histidine + 0.046 GMP + 0.1647 L-proline + 0.1017 L-asparagine + 0.2646 L-valine + 0.1914 L-threonine + 0.0024 dCMP + 0.00099 riboflavin + 0.0036 dAMP + 0.0024 dGMP + 0.0036 dTMP + 0.1927 L-isoleucine + 1e-06 3',5'-cyclic AMP + 0.0234 alpha,alpha-Trehalose + 0.0007 ergosterol + 0.0015 zymosterol + 1e-06 chitin + 1.1348 1,3-beta-D-Glucan => 59.276 ADP + 59.305 phosphate + 0.8079 GDP

Biomass reaction treebiomasspseudoreaction: 59.276 H2O + 59.276 ATP + 1e-06 NAD(+) + 1e-06 coenzyme A + 1e-06 FAD + 0.0470618 AMP + 0.247794 L-glutamate + 0.384827 D-glucose + 0.288962 glycine + 0.202464 L-lysine + 0.232582 L-aspartate + 1e-06 glutathione + 0.0447053 CMP + 0.02 sulfate + 0.252518 L-arginine + 0.161022 L-glutamine + 0.322465 L-serine + 0.0916449 L-methionine + 0.0614051 L-tryptophan + 0.150798 L-phenylalanine + 0.113115 L-tyrosine + 0.0400789 sn-glycerol 3-phosphate + 1e-06 GDP-mannose + 0.0532207 L-cysteine + 1e-06 tetrahydrofolate + 0.0445345 UMP + 0.362353 L-leucine + 0.381912 L-alanine + 0.0981647 L-histidine + 0.947853 2-Acetamido-2-deoxy-D-glucose + 0.0533799 GMP + 0.243261 L-proline + 0.141387 L-asparagine + 0.254491 L-valine + 0.232759 L-threonine + 0.00767781 dCMP + 0.0261837 palmitate + 0.00099 riboflavin + 0.00714499 Ethanolamine phosphate + 0.00708721 dAMP + 0.00767781 dGMP + 0.00708721 dTMP + 0.193193 L-isoleucine + 1e-06 3',5'-cyclic AMP + 0.0135646 choline phosphate + 0.00824554 (9Z)-Octadecenoic acid + 1e-06 alpha,alpha-Trehalose + 0.00289338 stearate + 0.0605815 linoleate + 0.00701534 ergosterol + 0.00015366 myristate + 0.01049 (9Z,12Z,15Z)-Octadecatrienoic acid + 0.000137764 lignoceric acid + 0.000433639 palmitoleate => 59.276 ADP + 59.305 phosphate